Protein ubiquitination in Mus musculus (Mouse) (part 3 of 12)

Class: Protein modification

Member: Cullin-7, gene Cul7, UniProt Q8VE73
  Location: Cytoplasm. Cytoplasm, cytoskeleton, microtubule organizing center, centrosome. Cytoplasm, perinuclear region. Golgi apparatus
  Function: Core component of the 3M and Cul7-RING(FBXW8) complexes, which mediate the ubiquitination and subsequent proteasomal degradation of target proteins (By similarity). Core component of the 3M complex, a complex required to regulate microtubule dynamics and genome integrity (By similarity). It is unclear how the 3M complex regulates microtubules, it could act by controlling the level of a microtubule stabilizer (By similarity). The Cul7-RING(FBXW8) complex alone lacks ubiquitination activity and does not promote polyubiquitination and proteasomal degradation of p53/TP53 (By similarity). However it mediates recruitment of p53/TP53 for ubiquitination by neddylated CUL1-RBX1 (By similarity). Interaction with CUL9 is required to inhibit CUL9 activity and ubiquitination of BIRC5 (By similarity). The Cul7-RING(FBXW8) complex also mediates ubiquitination and consequent degradation of target proteins such as GORASP1, IRS1 and MAP4K1/HPK1 (By similarity). Ubiquitination of GORASP1 regulates Golgi morphogenesis and dendrite patterning in brain (By similarity). Mediates ubiquitination and degradation of IRS1 in a mTOR-dependent manner: the Cul7-RING(FBXW8) complex recognizes and binds IRS1 previously phosphorylated by S6 kinase (RPS6KB1 or RPS6KB2) (By similarity). The Cul7-RING(FBXW8) complex also mediates ubiquitination of MAP4K1/HPK1: recognizes and binds autophosphorylated MAP4K1/HPK1, leading to its degradation, thereby affecting cell proliferation and differentiation (By similarity). Acts as a regulator in trophoblast cell epithelial-mesenchymal transition and placental development (By similarity). While the Cul7-RING(FBXW8) and the 3M complexes are associated and involved in common processes, CUL7 and the Cul7-RING(FBXW8) complex may have additional functions (By similarity). Probably plays a role in the degradation of proteins involved in endothelial proliferation and/or differentiation (PubMed:12904573).
Member: Cullin-9, gene Cul9, UniProt Q80TT8
  Location: Cytoplasm
  Function: Core component of the Cul9-RING ubiquitin-protein ligase complex composed of CUL9 and RBX1 (By similarity). The CUL9-RBX1 complex mediates ubiquitination and subsequent degradation of BIRC5 and is required to maintain microtubule dynamics and genome integrity. Acts downstream of the 3M complex, which inhibits CUL9 activity and the ubiquitination of BIRC5 (PubMed:24793696). The CUL9-RBX1 complex also mediates mono-ubiquitination of p53/TP53 (By similarity). Acts as a cytoplasmic anchor protein in p53/TP53-associated protein complex. Regulates the subcellular localization of p53/TP53 and its subsequent function (By similarity). Ubiquitinates apurinic/apyrimidinic endodeoxyribonuclease APEX2 (By similarity). Ubiquitination by the CUL9-RBX1 complex is predominantly mediated by E2 ubiquitin-conjugating enzymes UBE2L3 and UBE2D2 (By similarity).
  Evidence for the pathway: by sequence model
Member: DDB1- and CUL4-associated factor 1, gene Dcaf1, UniProt Q80TR8, EC 2.7.11.1
  L-seryl-[protein] + ATP = O-phospho-L-seryl-[protein] + ADP + H(+) [RHEA:17989]
  L-threonyl-[protein] + ATP = O-phospho-L-threonyl-[protein] + ADP + H(+) [RHEA:46608]
  Location: Cytoplasm. Nucleus. Cytoplasm, cytoskeleton, microtubule organizing center, centrosome
Member: DDB1- and CUL4-associated factor 10, gene Dcaf10, UniProt A2AKB9
  Function: May function as a substrate receptor for CUL4-DDB1 E3 ubiquitin-protein ligase complex.
Member: DDB1- and CUL4-associated factor 11, gene Dcaf11, UniProt Q91VU6
  Function: May function as a substrate receptor for CUL4-DDB1 E3 ubiquitin-protein ligase complex.
Member: DDB1- and CUL4-associated factor 12, gene Dcaf12, UniProt Q8BGZ3
  Location: Cytoplasm. Cytoplasm, cytoskeleton, microtubule organizing center, centrosome. Nucleus
  Function: Substrate-recognition component of a DCX (DDB1-CUL4-X-box) E3 ubiquitin-protein ligase complex of the DesCEND (destruction via C-end degrons) pathway, which recognizes a C-degron located at the extreme C terminus of target proteins, leading to their ubiquitination and degradation. The C-degron recognized by the DesCEND pathway is usually a motif of less than ten residues and can be present in full-length proteins, truncated proteins or proteolytically cleaved forms (PubMed:34065512). The DCX(DCAF12) complex specifically recognizes proteins with a diglutamate (Glu-Glu) at the C-terminus, such as MAGEA3, MAGEA6 and CCT5, leading to their ubiquitination and degradation. Ubiquitination of MAGEA3, MAGEA6 by DCX(DCAF12) complex is required for starvation-induced autophagy (By similarity). Also directly recognizes the C-terminal glutamate-leucine (Glu-Leu) degron as an alternative degron in proteins such as MOV10, leading to their ubiquitination and degradation. Controls the protein level of MOV10 during spermatogenesis and in T cells, especially after their activation (PubMed:34065512).
  Evidence for the pathway: by similarity
Member: DDB1- and CUL4-associated factor 13, gene Dcaf13, UniProt Q6PAC3
  Location: Nucleus, nucleolus
  Function: Part of the small subunit (SSU) processome, first precursor of the small eukaryotic ribosomal subunit. During the assembly of the SSU processome in the nucleolus, many ribosome biogenesis factors, an RNA chaperone and ribosomal proteins associate with the nascent pre-rRNA and work in concert to generate RNA folding, modifications, rearrangements and cleavage as well as targeted degradation of pre-ribosomal RNA by the RNA exosome (By similarity). Participates in the 18S rRNA processing in growing oocytes, being essential for oocyte nonsurrounded nucleolus (NSN) to surrounded nucleolus (SN) transition (PubMed:30283081).
  Function: Substrate-recognition component of a DCX (DDB1-CUL4-X-box) E3 ubiquitin-protein ligase complex that plays a key role in embryo preimplantation and is required for normal meiotic cycle progression in oocytes (PubMed:30111536, PubMed:31492966). Acts as a maternal factor that regulates oocyte and zygotic chromatin tightness during maternal to zygotic transition (PubMed:31000741). Also involved in the transformation of the endometrium into the decidua, known as decidualization, providing a solid foundation for implantation of blastocysts (PubMed:35932979). Recognizes the histone methyltransferases SUV39H1 and SUV39H2 and directs them to polyubiquitination and proteasomal degradation, which facilitates the H3K9me3 removal and early zygotic gene expression, essential steps for progressive genome reprogramming and the establishment of pluripotency during preimplantation embryonic development (PubMed:30111536). Supports the spindle assembly and chromosome condensation during oocyte meiotic division by targeting the polyubiquitination and degradation of PTEN, a lipid phosphatase that inhibits PI3K pathway as well as oocyte growth and maturation (PubMed:31492966). Targets PMP22 for polyubiquitination and proteasomal degradation (PubMed:35178836).
Member: DDB1- and CUL4-associated factor 15, gene Dcaf15, UniProt Q6PFH3
  Function: Substrate-recognition component of the DCX(DCAF15) complex, a cullin-4-RING E3 ubiquitin-protein ligase complex that mediates ubiquitination and degradation of target proteins. The DCX(DCAF15) complex acts as a regulator of the natural killer (NK) cells effector functions, possibly by mediating ubiquitination and degradation of cohesin subunits SMC1A and SMC3. May play a role in the activation of antigen-presenting cells (APC) and their interaction with NK cells.
  Evidence for the pathway: by similarity
Member: DDB1- and CUL4-associated factor 17, gene Dcaf17, UniProt Q3TUL7
  Location: Membrane; Multi-pass membrane protein. Nucleus, nucleolus
  Function: May function as a substrate receptor for CUL4-DDB1 E3 ubiquitin-protein ligase complex.
Member: DDB1- and CUL4-associated factor 5, gene Dcaf5, UniProt Q80T85
  Function: Is a substrate receptor for the CUL4-DDB1 E3 ubiquitin-protein ligase complex (CRL4), involved in the ubiquitination of a set of methylated non-histone proteins, including SOX2 (PubMed:30442713). The complex CRL4-DCAF5 is also involved in the ubiquitination of methylated DNMT1 and E2F1 (By similarity).
Member: DDB1- and CUL4-associated factor 6, gene Dcaf6, UniProt Q9DC22
  Location: Nucleus
  Function: Ligand-dependent coactivator of nuclear receptors. Enhance transcriptional activity of the nuclear receptors NR3C1 and AR. May function as a substrate receptor for CUL4-DDB1 E3 ubiquitin-protein ligase complex (By similarity).
Member: DDB1- and CUL4-associated factor 7, gene Dcaf7, UniProt P61963
  Location: Cytoplasm. Nucleus
  Function: Involved in craniofacial development. Acts upstream of the EDN1 pathway and is required for formation of the upper jaw equivalent, the palatoquadrate. The activity required for EDN1 pathway function differs between the first and second arches. Associates with DIAPH1 and controls GLI1 transcriptional activity. Could be involved in skin development. May function as a substrate receptor for CUL4-DDB1 E3 ubiquitin-protein ligase complex (By similarity).
Member: DDB1- and CUL4-associated factor 8, gene Dcaf8, UniProt Q8N7N5
  Location: Nucleus. Cytoplasm
  Function: May function as a substrate receptor for CUL4-DDB1 E3 ubiquitin-protein ligase complex.
Member: E3 ubiquitin-protein ligase DCST1, gene Dcst1, UniProt Q059Y8, EC 2.3.2.27
  S-ubiquitinyl-[E2 ubiquitin-conjugating enzyme]-L-cysteine + [acceptor protein]-L-lysine = [E2 ubiquitin-conjugating enzyme]-L-cysteine + N(6)-ubiquitinyl-[acceptor protein]-L-lysine.
  Location: Cell membrane; Multi-pass membrane protein. Cytoplasmic vesicle, secretory vesicle, acrosome membrane; Multi-pass membrane protein
  Function: E3 ubiquitin-protein ligase which mediates 'Lys-48'-linked ubiquitination of STAT2 and induces its proteasomal degradation thereby negatively regulating type-I-interferon signaling.
  Function: Essential sperm cell-surface protein required for sperm-egg fusion and fertilization.
  Evidence for the pathway: by similarity
Member: DET1- and DDB1-associated protein 1, gene Dda1, UniProt Q9D9Z5
  Function: Functions as a component of numerous distinct DCX (DDB1-CUL4-X-box) E3 ubiquitin-protein ligase complexes which mediate the ubiquitination and subsequent proteasomal degradation of target proteins. In the DCX complexes, acts as a scaffolding subunit required to stabilize the complex.
  Evidence for the pathway: by similarity
Member: DNA damage-binding protein 1, gene Ddb1, UniProt Q3U1J4
  Location: Cytoplasm. Nucleus
  Function: Involved in DNA repair and protein ubiquitination, as part of the UV-DDB complex and DCX (DDB1-CUL4-X-box) complexes, respectively (PubMed:12107171, PubMed:26431207, PubMed:28790135). Core component of the UV-DDB complex (UV-damaged DNA-binding protein complex), a complex that recognizes UV-induced DNA damage and recruits proteins of the nucleotide excision repair pathway (the NER pathway) to initiate DNA repair (PubMed:12107171). The UV-DDB complex preferentially binds to cyclobutane pyrimidine dimers (CPD), 6-4 photoproducts (6-4 PP), apurinic sites and short mismatches (By similarity). Component of numerous distinct DCX (DDB1-CUL4-X-box) E3 ubiquitin-protein ligase complexes which mediate the ubiquitination and subsequent proteasomal degradation of target proteins (By similarity). The functional specificity of the DCX E3 ubiquitin-protein ligase complex is determined by the variable substrate recognition component recruited by DDB1 (By similarity). DCX(DDB2) (also known as DDB1-CUL4-ROC1, CUL4-DDB-ROC1 and CUL4-DDB-RBX1) may ubiquitinate histone H2A, histone H3 and histone H4 at sites of UV-induced DNA damage (By similarity). The ubiquitination of histones may facilitate their removal from the nucleosome and promote subsequent DNA repair (By similarity). DCX(DDB2) also ubiquitinates XPC, which may enhance DNA-binding by XPC and promote NER (By similarity). DCX(DTL) plays a role in PCNA-dependent polyubiquitination of CDT1 and MDM2-dependent ubiquitination of TP53 in response to radiation-induced DNA damage and during DNA replication (By similarity). DCX(ERCC8) (the CSA complex) plays a role in transcription-coupled repair (TCR) (By similarity). The DDB1-CUL4A-DTL E3 ligase complex regulates the circadian clock function by mediating the ubiquitination and degradation of CRY1 (PubMed:26431207). DDB1-mediated CRY1 degradation promotes FOXO1 protein stability and FOXO1-mediated gluconeogenesis in the liver (PubMed:28790135). By acting on TET dioxygenases, essential for oocyte maintenance at the primordial follicle stage, hence essential for female fertility (PubMed:24357321). Maternal factor required for proper zygotic genome activation and genome reprogramming (PubMed:24357321).
  Evidence for the pathway: by similarity
Member: DNA damage-binding protein 2, gene Ddb2, UniProt Q99J79
  Location: Nucleus. Chromosome
  Function: Protein, which is both involved in DNA repair and protein ubiquitination, as part of the UV-DDB complex and DCX (DDB1-CUL4-X-box) complexes, respectively (PubMed:12107171). Core component of the UV-DDB complex (UV-damaged DNA-binding protein complex), a complex that recognizes UV-induced DNA damage and recruit proteins of the nucleotide excision repair pathway (the NER pathway) to initiate DNA repair (PubMed:33937266). The UV-DDB complex preferentially binds to cyclobutane pyrimidine dimers (CPD), 6-4 photoproducts (6-4 PP), apurinic sites and short mismatches (By similarity). Also functions as the substrate recognition module for the DCX (DDB2-CUL4-X-box) E3 ubiquitin-protein ligase complex DDB2-CUL4-ROC1 (also known as CUL4-DDB-ROC1 and CUL4-DDB-RBX1) (By similarity). The DDB2-CUL4-ROC1 complex may ubiquitinate histone H2A, histone H3 and histone H4 at sites of UV-induced DNA damage (By similarity). The ubiquitination of histones may facilitate their removal from the nucleosome and promote subsequent DNA repair (By similarity). The DDB2-CUL4-ROC1 complex also ubiquitinates XPC, which may enhance DNA-binding by XPC and promote NER (By similarity). The DDB2-CUL4-ROC1 complex also ubiquitinates KAT7/HBO1 in response to DNA damage, leading to its degradation: recognizes KAT7/HBO1 following phosphorylation by ATR (By similarity).
Member: Dynein axonemal heavy chain 12, gene Dnah12, UniProt Q3V0Q1
  Location: Cell projection, cilium, flagellum
  Function: Involved in spermiogenesis. Plays a role in the proper organization of axoneme in sperm flagella, but not in cilia, by recruiting DNAH1 and DNALI1 to flagellum.
Member: Denticleless protein homolog, gene Dtl, UniProt Q3TLR7
  Location: Nucleus. Nucleus membrane; Peripheral membrane protein; Nucleoplasmic side. Cytoplasm, cytoskeleton, microtubule organizing center, centrosome. Chromosome
  Function: Substrate-specific adapter of a DCX (DDB1-CUL4-X-box) E3 ubiquitin-protein ligase complex required for cell cycle control, DNA damage response and translesion DNA synthesis. The DCX(DTL) complex, also named CRL4(CDT2) complex, mediates the polyubiquitination and subsequent degradation of CDT1, CDKN1A/p21(CIP1), FBH1, KMT5A and SDE2. CDT1 degradation in response to DNA damage is necessary to ensure proper cell cycle regulation of DNA replication. CDKN1A/p21(CIP1) degradation during S phase or following UV irradiation is essential to control replication licensing. KMT5A degradation is also important for a proper regulation of mechanisms such as TGF-beta signaling, cell cycle progression, DNA repair and cell migration. Most substrates require their interaction with PCNA for their polyubiquitination: substrates interact with PCNA via their PIP-box, and those containing the 'K+4' motif in the PIP box, recruit the DCX(DTL) complex, leading to their degradation. In undamaged proliferating cells, the DCX(DTL) complex also promotes the 'Lys-164' monoubiquitination of PCNA, thereby being involved in PCNA-dependent translesion DNA synthesis. The DDB1-CUL4A-DTL E3 ligase complex regulates the circadian clock function by mediating the ubiquitination and degradation of CRY1 (By similarity).
Member: E3 ubiquitin-protein ligase DTX1, gene Dtx1, UniProt Q61010, EC 2.3.2.27
  S-ubiquitinyl-[E2 ubiquitin-conjugating enzyme]-L-cysteine + [acceptor protein]-L-lysine = [E2 ubiquitin-conjugating enzyme]-L-cysteine + N(6)-ubiquitinyl-[acceptor protein]-L-lysine. PMID:15684388
  Location: Cytoplasm. Nucleus
Member: Probable E3 ubiquitin-protein ligase DTX2, gene Dtx2, UniProt Q8R3P2, EC 2.3.2.27
  S-ubiquitinyl-[E2 ubiquitin-conjugating enzyme]-L-cysteine + [acceptor protein]-L-lysine = [E2 ubiquitin-conjugating enzyme]-L-cysteine + N(6)-ubiquitinyl-[acceptor protein]-L-lysine.
  Location: Chromosome. Cytoplasm. Nucleus
  Function: E3 ubiquitin ligase that conjugates ubiquitin to ADP-ribosylated cysteine residues, independently of lysine side chains or free N-termini. For example, PARP7 generates an ADP-ribosyl degron within the DNA-binding domain of the androgen receptor (AR), which is recognized by DTX2 and targeted for proteasomal degradation. Functions in genome stability maintenance by acting as an ADP-ribosylation-dependent regulator of DNA double-strand break repair. Mechanistically, recognizes PARylated substrates generated in response to DNA damage and promotes their ubiquitination via its RING and DTC domains. Also regulates additional cellular pathways through ubiquitination of specific substrates. Acts as an E3 ubiquitin ligase for RNA demethylase FTO, promoting its ubiquitination and proteasomal degradation. In turn, regulates antitumor immune responses. Promotes 'Lys-27'-linked ubiquitination of TFRC, thereby modulating iron metabolism and inhibiting ferroptosis (PubMed:41772062). In addition, promotes transcription of telomerase reverse transcriptase by mediating 'Lys-63'-linked ubiquitination of nuclear factor 1 C-type (NFIC) that stabilizes its binding on hTERT promoter.
  Evidence for the pathway: by similarity
Member: E3 ubiquitin-protein ligase DTX3, gene Dtx3, UniProt Q80V91, EC 2.3.2.27
  S-ubiquitinyl-[E2 ubiquitin-conjugating enzyme]-L-cysteine + [acceptor protein]-L-lysine = [E2 ubiquitin-conjugating enzyme]-L-cysteine + N(6)-ubiquitinyl-[acceptor protein]-L-lysine.
  Location: Cytoplasm. Nucleus
Member: E3 ubiquitin-protein ligase DTX3L, gene Dtx3l, UniProt Q3UIR3, EC 2.3.2.27
  S-ubiquitinyl-[E2 ubiquitin-conjugating enzyme]-L-cysteine + [acceptor protein]-L-lysine = [E2 ubiquitin-conjugating enzyme]-L-cysteine + N(6)-ubiquitinyl-[acceptor protein]-L-lysine.
  Regulation: Binding to PARP9 enhances DTX3L catalytic activity.
  Location: Cytoplasm. Nucleus. Early endosome membrane; Peripheral membrane protein; Cytoplasmic side. Lysosome membrane; Peripheral membrane protein; Cytoplasmic side
  Function: E3 ubiquitin-protein ligase which, in association with ADP-ribosyltransferase PARP9, plays a role in DNA damage repair and in interferon-mediated antiviral responses. Monoubiquitinates several histones, including histone H2A, H2B, H3 and H4. In response to DNA damage, mediates monoubiquitination of 'Lys-91' of histone H4 (H4K91ub1). The exact role of H4K91ub1 in DNA damage response is still unclear but it may function as a licensing signal for additional histone H4 post-translational modifications such as H4 'Lys-20' methylation (H4K20me). PARP1-dependent PARP9-DTX3L-mediated ubiquitination promotes the rapid and specific recruitment of 53BP1/TP53BP1, UIMC1/RAP80, and BRCA1 to DNA damage sites. By monoubiquitinating histone H2B H2BC9/H2BJ and thereby promoting chromatin remodeling, positively regulates STAT1-dependent interferon-stimulated gene transcription and thus STAT1-mediated control of viral replication. Independently of its catalytic activity, promotes the sorting of chemokine receptor CXCR4 from early endosome to lysosome following CXCL12 stimulation by reducing E3 ligase ITCH activity and thus ITCH-mediated ubiquitination of endosomal sorting complex required for transport ESCRT-0 components HGS and STAM. In addition, required for the recruitment of HGS and STAM to early endosomes.
  Evidence for the pathway: by similarity
Member: E3 ubiquitin-protein ligase DTX4, gene Dtx4, UniProt Q6PDK8, EC 2.3.2.27
  S-ubiquitinyl-[E2 ubiquitin-conjugating enzyme]-L-cysteine + [acceptor protein]-L-lysine = [E2 ubiquitin-conjugating enzyme]-L-cysteine + N(6)-ubiquitinyl-[acceptor protein]-L-lysine.
  Location: Cytoplasm
  Function: Functions as a ubiquitin ligase protein in vivo, mediating 'Lys48'-linked polyubiquitination and promoting degradation of TBK1, targeting to TBK1 requires interaction with NLRP4 (By similarity). Regulator of Notch signaling, a signaling pathway involved in cell-cell communications that regulates a broad spectrum of cell-fate determinations.
Member: E3 ubiquitin-protein ligase DZIP3, gene Dzip3, UniProt Q7TPV2, EC 2.3.2.27
  S-ubiquitinyl-[E2 ubiquitin-conjugating enzyme]-L-cysteine + [acceptor protein]-L-lysine = [E2 ubiquitin-conjugating enzyme]-L-cysteine + N(6)-ubiquitinyl-[acceptor protein]-L-lysine.
  Location: Cytoplasm
  Function: E3 Ubiquitin ligase proteins mediate ubiquitination and subsequent proteasomal degradation of target proteins. E3 ubiquitin ligases accept ubiquitin from an E2 ubiquitin-conjugating enzyme in the form of a thioester and then directly transfers the ubiquitin to targeted substrates. Able to specifically bind RNA.
Member: Transcription factor E4F1, gene E4f1, UniProt Q8CCE9, EC 2.3.2.27
  S-ubiquitinyl-[E2 ubiquitin-conjugating enzyme]-L-cysteine + [acceptor protein]-L-lysine = [E2 ubiquitin-conjugating enzyme]-L-cysteine + N(6)-ubiquitinyl-[acceptor protein]-L-lysine.
  Location: Nucleus, nucleoplasm. Cytoplasm
Member: Elongin-B, gene Elob, UniProt P62869
  Location: Nucleus
  Function: Component of the Elongin complex, also known as SIII, a general transcription elongation factor that increases the RNA polymerase II transcription elongation past template-encoded arresting sites; subunit A is transcriptionally active and its transcription activity is strongly enhanced by binding to the dimeric complex of the SIII regulatory subunits B and C (Elongin BC complex) (By similarity). In embryonic stem cells, the elongin BC complex is recruited by EPOP to Polycomb group (PcG) target genes in order to generate genomic regions that display both active and repressive chromatin properties, an important feature of pluripotent stem cells (PubMed:27863225, PubMed:27863226).
  Function: Core component of multiple cullin-2 and cullin-5-RING E3 ubiquitin-protein ligase complexes (ECS complexes), which mediate the ubiquitination of target proteins (PubMed:33590678, PubMed:35978186). By binding to BC-box motifs it seems to link target recruitment subunits, like VHL and members of the SOCS box family, to Cullin/RBX1 modules that activate E2 ubiquitination enzymes (By similarity). Component the von Hippel-Lindau ubiquitination complex CBC(VHL) (By similarity). A number of ECS complexes (containing either KLHDC2, KLHDC3, KLHDC10, APPBP2, FEM1A, FEM1B or FEM1C as substrate-recognition component) are part of the DesCEND (destruction via C-end degrons) pathway, which recognizes a C-degron located at the extreme C terminus of target proteins, leading to their ubiquitination and degradation (By similarity). The ECS(ASB9) complex mediates ubiquitination and degradation of CKB (By similarity). As part of a multisubunit ubiquitin ligase complex, polyubiquitinates monoubiquitinated POLR2A (By similarity). ECS(LRR1) ubiquitinates MCM7 and promotes CMG replisome disassembly by VCP and chromatin extraction during S-phase (PubMed:33590678). As part of the ECS(RAB40C) complex, mediates ANKRD28 ubiquitination and degradation, thereby inhibiting protein phosphatase 6 (PP6) complex activity and focal adhesion assembly during cell migration (By similarity). The ECS(ASB7) complex acts a negative regulator of H3K9me3 histone mark by mediating ubiquitination and degradation of SUV39H1 (By similarity). As part of the ECS(LRRC58) complex, mediates CDO1 ubiquitination and degradation, regulating cysteine catabolism (By similarity).
  Evidence for the pathway: experimental (PMID:33590678, PMID:35978186)
Member: Elongin-C, gene Eloc, UniProt P83940
  Location: Nucleus
  Function: Component of the Elongin complex, also known as SIII, a general transcription elongation factor that increases the RNA polymerase II transcription elongation past template-encoded arresting sites; subunit A is transcriptionally active and its transcription activity is strongly enhanced by binding to the dimeric complex of the SIII regulatory subunits B and C (Elongin BC complex) (By similarity). In embryonic stem cells, the elongin BC complex is recruited by EPOP to Polycomb group (PcG) target genes in order generate genomic region that display both active and repressive chromatin properties, an important feature of pluripotent stem cells (PubMed:27863225, PubMed:27863226).
  Function: Core component of multiple cullin-RING-based ECS (ElonginB/C-CUL2/5-SOCS-box protein) E3 ubiquitin-protein ligase complexes, which mediate the ubiquitination of target proteins (PubMed:33590678, PubMed:35978186). By binding to BC-box motifs it seems to link target recruitment subunits, like VHL and members of the SOCS box family, to Cullin/RBX1 modules that activate E2 ubiquitination enzymes (By similarity). Component the von Hippel-Lindau ubiquitination complex CBC(VHL) (By similarity). A number of ECS complexes (containing either KLHDC2, KLHDC3, KLHDC10, APPBP2, FEM1A, FEM1B or FEM1C as substrate-recognition component) are part of the DesCEND (destruction via C-end degrons) pathway, which recognizes a C-degron located at the extreme C terminus of target proteins, leading to their ubiquitination and degradation (By similarity). The ECS(ASB9) complex mediates ubiquitination and degradation of CKB (By similarity). As part of a multisubunit ubiquitin ligase complex, polyubiquitinates monoubiquitinated POLR2A (By similarity). ECS(LRR1) ubiquitinates MCM7 and promotes CMG replisome disassembly by VCP and chromatin extraction during S-phase (PubMed:33590678). As part of the ECS(RAB40C) complex, mediates ANKRD28 ubiquitination and degradation, thereby inhibiting protein phosphatase 6 (PP6) complex activity and focal adhesion assembly during cell migration (By similarity). The ECS(ASB7) complex acts a negative regulator of H3K9me3 histone mark by mediating ubiquitination and degradation of SUV39H1 (By similarity). As part of the ECS(LRRC58) complex, mediates CDO1 ubiquitination and degradation, regulating cysteine catabolism (By similarity).
  Evidence for the pathway: experimental (PMID:33590678, PMID:35978186)
Member: DNA excision repair protein ERCC-8, gene Ercc8, UniProt Q8CFD5
  Location: Nucleus. Chromosome. Nucleus matrix
  Function: Substrate-recognition component of the CSA complex, a DCX (DDB1-CUL4-X-box) E3 ubiquitin-protein ligase complex, involved in transcription-coupled nucleotide excision repair (TC-NER), a process during which RNA polymerase II-blocking lesions are rapidly removed from the transcribed strand of active genes. Following recruitment to lesion-stalled RNA polymerase II (Pol II), the CSA complex mediates ubiquitination of Pol II subunit POLR2A/RPB1 at 'Lys-1268', a critical TC-NER checkpoint, governing RNA Pol II stability and initiating DNA damage excision by TFIIH recruitment. The CSA complex also promotes the ubiquitination and subsequent proteasomal degradation of ERCC6/CSB in a UV-dependent manner; ERCC6 degradation is essential for the recovery of RNA synthesis after transcription-coupled repair. Also plays a role in DNA double-strand breaks (DSSBs) repair by non-homologous end joining (NHEJ).
  Evidence for the pathway: by similarity
Member: E3 ubiquitin-protein ligase FANCL, gene Fancl, UniProt Q9CR14, EC 2.3.2.27
  S-ubiquitinyl-[E2 ubiquitin-conjugating enzyme]-L-cysteine + [acceptor protein]-L-lysine = [E2 ubiquitin-conjugating enzyme]-L-cysteine + N(6)-ubiquitinyl-[acceptor protein]-L-lysine.
  Location: Cytoplasm. Nucleus
  Function: Ubiquitin ligase protein that mediates monoubiquitination of FANCD2, a key step in the DNA damage pathway. Also mediates monoubiquitination of FANCI. May stimulate the ubiquitin release from UBE2W. May be required for proper primordial germ cell proliferation in the embryonic stage, whereas it is probably not needed for spermatogonial proliferation after birth.
Member: F-box DNA helicase 1, gene Fbh1, UniProt Q8K2I9, EC 5.6.2.4
  Couples ATP hydrolysis with the unwinding of duplex DNA by translocating in the 3'-5' direction.
  ATP + H2O = ADP + phosphate + H(+) [RHEA:13065]
  Location: Nucleus. Chromosome
  Function: 3'-5' DNA helicase and substrate-recognition component of the SCF(FBH1) E3 ubiquitin ligase complex that plays a key role in response to stalled/damaged replication forks (By similarity). Involved in genome maintenance by acting as an anti-recombinogenic helicase and preventing extensive strand exchange during homologous recombination: promotes RAD51 filament dissolution from stalled forks, thereby inhibiting homologous recombination and preventing excessive recombination (PubMed:24108124). Also promotes cell death and DNA double-strand breakage in response to replication stress: together with MUS81, promotes the endonucleolytic DNA cleavage following prolonged replication stress via its helicase activity, possibly to eliminate cells with excessive replication stress. Plays a major role in remodeling of stalled DNA forks by catalyzing fork regression, in which the fork reverses and the two nascent DNA strands anneal. In addition to the helicase activity, also acts as the substrate-recognition component of the SCF(FBH1) E3 ubiquitin ligase complex, a complex that mediates ubiquitination of RAD51, leading to regulate RAD51 subcellular location (By similarity).
  Evidence for the pathway: by similarity
Member: F-box/LRR-repeat protein 12, gene Fbxl12, UniProt Q9EPX5
  Function: Substrate-recognition component of the SCF (SKP1-CUL1-F-box protein)-type E3 ubiquitin ligase complex. Mediates the polyubiquitination and proteasomal degradation of CAMK1 leading to disruption of cyclin D1/CDK4 complex assembly which results in G1 cell cycle arrest in lung epithelia (By similarity).
Member: F-box/LRR-repeat protein 15, gene Fbxl15, UniProt Q91W61
  Location: Cytoplasm
  Function: Substrate recognition component of a SCF (SKP1-CUL1-F-box protein) E3 ubiquitin-protein ligase complex which mediates the ubiquitination and subsequent proteasomal degradation of SMURF1, thereby acting as a positive regulator of the BMP signaling pathway. Required for dorsal/ventral pattern formation and bone mass maintenance. Also mediates ubiquitination of SMURF2 and WWP2 (By similarity).
Member: F-box/LRR-repeat protein 2, gene Fbxl2, UniProt Q8BH16
  Location: Membrane; Lipid-anchor
  Function: Calcium-activated substrate recognition component of the SCF (SKP1-cullin-F-box protein) E3 ubiquitin-protein ligase complex, SCF(FBXL2), which mediates the ubiquitination and subsequent proteasomal degradation of target proteins (PubMed:21343341, PubMed:23542741). Unlike many F-box proteins, FBXL2 does not seem to target phosphodegron within its substrates but rather calmodulin-binding motifs and is thereby antagonized by calmodulin (By similarity). This is the case for the cyclins CCND2 and CCND3 which polyubiquitination and subsequent degradation are inhibited by calmodulin (By similarity). Through CCND2 and CCND3 degradation induces cell-cycle arrest in G(0) (By similarity). SCF(FBXL2) also mediates PIK3R2 ubiquitination and proteasomal degradation thereby regulating phosphatidylinositol 3-kinase signaling and autophagy (By similarity). PCYT1A monoubiquitination by SCF(FBXL2) and subsequent degradation regulates synthesis of phosphatidylcholine, which is utilized for formation of membranes and of pulmonary surfactant (PubMed:21343341). The SCF(FBXL2) complex acts as a regulator of inflammation by mediating ubiquitination and degradation of TRAF proteins (TRAF1, TRAF2, TRAF3, TRAF4, TRAF5 and TRAF6) (PubMed:23542741). The SCF(FBXL2) complex acts as a negative regulator of the NLRP3 inflammasome by mediating ubiquitination and degradation of NLRP3 (By similarity). The GGTase-3 complex, composed of PTAR1 and RABGGTB, geranylgeranylates and targets FBXL2 to the cellular membranes, where FBXL2 forms part of the SCF(FBXL2) complex that mediates the degradation of membrane-anchored proteins (By similarity).
  Evidence for the pathway: experimental (PMID:23542741)
Member: F-box/LRR-repeat protein 21, gene Fbxl21, UniProt Q8BFZ4
  Location: Cytoplasm, cytosol. Nucleus
  Function: Substrate-recognition component of the SCF(FBXL21) E3 ubiquitin ligase complex involved in circadian rhythm function. Plays a key role in the maintenance of both the speed and the robustness of the circadian clock oscillation. The SCF(FBXL21) complex mainly acts in the cytosol and mediates ubiquitination of CRY proteins (CRY1 and CRY2), leading to CRY proteins stabilization. The SCF(FBXL21) complex counteracts the activity of the SCF(FBXL3) complex and protects CRY proteins from degradation. Involved in the hypothalamic suprachiasmatic nucleus (SCN) clock regulating temporal organization of the daily activities.
Member: F-box and leucine-rich protein 22, gene Fbxl22, UniProt Q8C7B6
  Location: Cytoplasm, myofibril, sarcomere, Z line
  Function: Substrate-recognition component of the SCF (SKP1-CUL1-F-box protein)-type E3 ubiquitin ligase complex. Promotes ubiquitination of sarcomeric proteins alpha-actinin-2 (ACTN2) and filamin-C (FLNC) (By similarity).
  Evidence for the pathway: by similarity
Member: F-box/LRR-repeat protein 3, gene Fbxl3, UniProt Q8C4V4
  Location: Nucleus. Cytoplasm
  Function: Substrate-recognition component of the SCF(FBXL3) E3 ubiquitin ligase complex involved in circadian rhythm function. Plays a key role in the maintenance of both the speed and the robustness of the circadian clock oscillation. The SCF(FBXL3) complex mainly acts in the nucleus and mediates ubiquitination and subsequent degradation of CRY1 and CRY2. Activity of the SCF(FBXL3) complex is counteracted by the SCF(FBXL21) complex.
Member: F-box/LRR-repeat protein 5, gene Fbxl5, UniProt Q8C2S5
  Cofactors: [2Fe-2S] cluster
  Regulation: An iron-sulfur cluster promotes IRP2 polyubiquitination and degradation in response to both iron and oxygen concentrations.
  Location: Cytoplasm, perinuclear region. Nucleus
  Function: Component of some SCF (SKP1-cullin-F-box) protein ligase complex that plays a central role in iron homeostasis by promoting the ubiquitination and subsequent degradation of IREB2/IRP2 (PubMed:21907140, PubMed:23135277). The C-terminal domain of FBXL5 contains a redox-sensitive [2Fe-2S] cluster that, upon oxidation, promotes binding to IRP2 to effect its oxygen-dependent degradation. Under iron deficiency conditions, the N-terminal hemerythrin-like (Hr) region, which contains a diiron metal center, cannot bind iron and undergoes conformational changes that destabilize the FBXL5 protein and cause its ubiquitination and degradation. When intracellular iron levels start rising, the Hr region is stabilized. Additional increases in iron levels facilitate the assembly and incorporation of a redox active [2Fe-2S] cluster in the C-terminal domain. Only when oxygen level is high enough to maintain the cluster in its oxidized state can FBXL5 recruit IRP2 as a substrate for polyubiquitination and degradation. Promotes ubiquitination and subsequent degradation of the dynactin complex component DCTN1. Within the nucleus, promotes the ubiquitination of SNAI1; preventing its interaction with DNA and promoting its degradation. Negatively regulates DNA damage response by mediating the ubiquitin-proteasome degradation of the DNA repair protein NABP2 (By similarity).
Member: F-box/LRR-repeat protein 7, gene Fbxl7, UniProt Q5BJ29
  Location: Cytoplasm, cytoskeleton, microtubule organizing center, centrosome
  Function: Substrate recognition component of a SCF (SKP1-CUL1-F-box protein) E3 ubiquitin-protein ligase complex (PubMed:22306998, PubMed:25778398). During mitosis, it mediates the ubiquitination and subsequent proteasomal degradation of AURKA, causing mitotic arrest (PubMed:22306998). It also regulates mitochondrial function by mediating the ubiquitination and proteasomal degradation of the apoptosis inhibitor BIRC5 (PubMed:25778398).
  Evidence for the pathway: experimental (PMID:22306998, PMID:25778398)
Member: F-box only protein 10, gene Fbxo10, UniProt Q7TQF2
  Location: Cytoplasm
  Function: Substrate-recognition component of the SCF (SKP1-CUL1-F-box protein)-type E3 ubiquitin ligase complex. Mediates the ubiquitination and degradation of BCL2, an antiapoptotic protein, thereby playing a role in apoptosis by controlling the stability of BCL2. Targets also the receptor for advanced glycation end products RAGE for ubiquitination and subsequent lysosomal degradation. Directly controls HGAL/GCSAM ubiquitination and degradation and thereby decreases BCR signaling.
